Pathway figure: Neuroinflammatory pathways in Alzheimer disease pathogenesis and potential sites of therapeutic intervention
Paper: Inhibition of Inflammation Mediated Through the Tumor Necrosis Factor α Biochemical Pathway Can Lead to Favorable Outcomes in Alzheimer Disease. Daniah Shamim, et al. J Cent Nerv Syst Dis. 2017;9:1179573517722512. PMC5536370, F1
